Cellulose (part 13 of 17)
Mus musculus, Comparative Toxicogenomics Database, MeSH D002482

- [perfluorooctane sulfonic acid co-treated with Cellulose] results in decreased expression of RNF217 mRNA (PMID 36331819)
- [perfluorooctane sulfonic acid co-treated with Cellulose] results in decreased expression of RNF4 mRNA (PMID 36331819)
- [perfluorooctane sulfonic acid co-treated with Cellulose] results in decreased expression of RNF43 mRNA (PMID 36331819)
- [perfluorooctane sulfonic acid co-treated with Cellulose] results in increased expression of RNPS1 mRNA (PMID 36331819)
- [perfluorooctane sulfonic acid co-treated with Cellulose] results in increased expression of ROBO1 mRNA (PMID 36331819)
- [perfluorooctane sulfonic acid co-treated with Cellulose] results in increased expression of ROBO4 mRNA (PMID 36331819)
- [perfluorooctane sulfonic acid co-treated with Cellulose] results in increased expression of ROGDI mRNA (PMID 36331819)
- [perfluorooctane sulfonic acid co-treated with Cellulose] results in increased expression of ROPN1L mRNA (PMID 36331819)
- [perfluorooctane sulfonic acid co-treated with Cellulose] results in decreased expression of RORA mRNA (PMID 36331819)
- [perfluorooctane sulfonic acid co-treated with Cellulose] results in increased expression of RPA3 mRNA (PMID 36331819)
- [perfluorooctane sulfonic acid co-treated with Cellulose] results in increased expression of RPAP2 mRNA (PMID 36331819)
- [perfluorooctane sulfonic acid co-treated with Cellulose] results in increased expression of RPF2 mRNA (PMID 36331819)
- [perfluorooctane sulfonic acid co-treated with Cellulose] results in increased expression of RPL10 mRNA (PMID 36331819)
- [perfluorooctane sulfonic acid co-treated with Cellulose] results in increased expression of RPL10A mRNA (PMID 36331819)
- [perfluorooctane sulfonic acid co-treated with Cellulose] results in increased expression of RPL11 mRNA (PMID 36331819)
- [perfluorooctane sulfonic acid co-treated with Cellulose] results in increased expression of RPL12 mRNA (PMID 36331819)
- [perfluorooctane sulfonic acid co-treated with Cellulose] results in increased expression of RPL13 mRNA (PMID 36331819)
- [perfluorooctane sulfonic acid co-treated with Cellulose] results in increased expression of RPL13A mRNA (PMID 36331819)
- [perfluorooctane sulfonic acid co-treated with Cellulose] results in increased expression of RPL14 mRNA (PMID 36331819)
- [perfluorooctane sulfonic acid co-treated with Cellulose] results in increased expression of RPL15 mRNA (PMID 36331819)
- [perfluorooctane sulfonic acid co-treated with Cellulose] results in increased expression of RPL17 mRNA (PMID 36331819)
- [perfluorooctane sulfonic acid co-treated with Cellulose] results in increased expression of RPL18A mRNA (PMID 36331819)
- [perfluorooctane sulfonic acid co-treated with Cellulose] results in increased expression of RPL19 mRNA (PMID 36331819)
- [perfluorooctane sulfonic acid co-treated with Cellulose] results in increased expression of RPL21 mRNA (PMID 36331819)
- [perfluorooctane sulfonic acid co-treated with Cellulose] results in increased expression of RPL22 mRNA (PMID 36331819)
- [perfluorooctane sulfonic acid co-treated with Cellulose] results in increased expression of RPL22L1 mRNA (PMID 36331819)
- [perfluorooctane sulfonic acid co-treated with Cellulose] results in increased expression of RPL23 mRNA (PMID 36331819)
- [perfluorooctane sulfonic acid co-treated with Cellulose] results in increased expression of RPL23A mRNA (PMID 36331819)
- [perfluorooctane sulfonic acid co-treated with Cellulose] results in increased expression of RPL23A-PS3 mRNA (PMID 36331819)
- [perfluorooctane sulfonic acid co-treated with Cellulose] results in increased expression of RPL26 mRNA (PMID 36331819)
- [perfluorooctane sulfonic acid co-treated with Cellulose] results in increased expression of RPL27 mRNA (PMID 36331819)
- [perfluorooctane sulfonic acid co-treated with Cellulose] results in increased expression of RPL27A mRNA (PMID 36331819)
- [perfluorooctane sulfonic acid co-treated with Cellulose] results in increased expression of RPL28 mRNA (PMID 36331819)
- [perfluorooctane sulfonic acid co-treated with Cellulose] results in increased expression of RPL29 mRNA (PMID 36331819)
- [perfluorooctane sulfonic acid co-treated with Cellulose] results in increased expression of RPL29-PS2 mRNA (PMID 36331819)
- [perfluorooctane sulfonic acid co-treated with Cellulose] results in increased expression of RPL3 mRNA (PMID 36331819)
- [perfluorooctane sulfonic acid co-treated with Cellulose] results in increased expression of RPL30 mRNA (PMID 36331819)
- [perfluorooctane sulfonic acid co-treated with Cellulose] results in increased expression of RPL31 mRNA (PMID 36331819)
- [perfluorooctane sulfonic acid co-treated with Cellulose] results in increased expression of RPL31-PS8 mRNA (PMID 36331819)
- [perfluorooctane sulfonic acid co-treated with Cellulose] results in increased expression of RPL32 mRNA (PMID 36331819)
- [perfluorooctane sulfonic acid co-treated with Cellulose] results in increased expression of RPL34 mRNA (PMID 36331819)
- [perfluorooctane sulfonic acid co-treated with Cellulose] results in increased expression of RPL35 mRNA (PMID 36331819)
- [perfluorooctane sulfonic acid co-treated with Cellulose] results in increased expression of RPL36 mRNA (PMID 36331819)
- [perfluorooctane sulfonic acid co-treated with Cellulose] results in increased expression of RPL36A mRNA (PMID 36331819)
- [perfluorooctane sulfonic acid co-treated with Cellulose] results in increased expression of RPL37 mRNA (PMID 36331819)
- [perfluorooctane sulfonic acid co-treated with Cellulose] results in increased expression of RPL37A mRNA (PMID 36331819)
- [perfluorooctane sulfonic acid co-treated with Cellulose] results in increased expression of RPL38-PS2 mRNA (PMID 36331819)
- [perfluorooctane sulfonic acid co-treated with Cellulose] results in increased expression of RPL39 mRNA (PMID 36331819)
- [perfluorooctane sulfonic acid co-treated with Cellulose] results in increased expression of RPL39-PS1 mRNA (PMID 36331819)
- [perfluorooctane sulfonic acid co-treated with Cellulose] results in increased expression of RPL4 mRNA (PMID 36331819)
- [perfluorooctane sulfonic acid co-treated with Cellulose] results in increased expression of RPL6 mRNA (PMID 36331819)
- [perfluorooctane sulfonic acid co-treated with Cellulose] results in increased expression of RPL7 mRNA (PMID 36331819)
- [perfluorooctane sulfonic acid co-treated with Cellulose] results in increased expression of RPL7A mRNA (PMID 36331819)
- [perfluorooctane sulfonic acid co-treated with Cellulose] results in increased expression of RPLP0 mRNA (PMID 36331819)
- [perfluorooctane sulfonic acid co-treated with Cellulose] results in increased expression of RPLP1 mRNA (PMID 36331819)
- [perfluorooctane sulfonic acid co-treated with Cellulose] results in increased expression of RPLP2 mRNA (PMID 36331819)
- [perfluorooctane sulfonic acid co-treated with Cellulose] results in decreased expression of RPN1 mRNA (PMID 36331819)
- [perfluorooctane sulfonic acid co-treated with Cellulose] results in increased expression of RPP40 mRNA (PMID 36331819)
- [perfluorooctane sulfonic acid co-treated with Cellulose] results in decreased expression of RPRD1B mRNA (PMID 36331819)
- [perfluorooctane sulfonic acid co-treated with Cellulose] results in increased expression of RPS11 mRNA (PMID 36331819)
- [perfluorooctane sulfonic acid co-treated with Cellulose] results in increased expression of RPS12 mRNA (PMID 36331819)
- [perfluorooctane sulfonic acid co-treated with Cellulose] results in increased expression of RPS12-PS3 mRNA (PMID 36331819)
- [perfluorooctane sulfonic acid co-treated with Cellulose] results in increased expression of RPS13 mRNA (PMID 36331819)
- [perfluorooctane sulfonic acid co-treated with Cellulose] results in increased expression of RPS14 mRNA (PMID 36331819)
- [perfluorooctane sulfonic acid co-treated with Cellulose] results in increased expression of RPS15 mRNA (PMID 36331819)
- [perfluorooctane sulfonic acid co-treated with Cellulose] results in increased expression of RPS15A mRNA (PMID 36331819)
- [perfluorooctane sulfonic acid co-treated with Cellulose] results in increased expression of RPS16 mRNA (PMID 36331819)
- [perfluorooctane sulfonic acid co-treated with Cellulose] results in increased expression of RPS17 mRNA (PMID 36331819)
- [perfluorooctane sulfonic acid co-treated with Cellulose] results in increased expression of RPS18 mRNA (PMID 36331819)
- [perfluorooctane sulfonic acid co-treated with Cellulose] results in increased expression of RPS19 mRNA (PMID 36331819)
- [perfluorooctane sulfonic acid co-treated with Cellulose] results in increased expression of RPS2 mRNA (PMID 36331819)
- [perfluorooctane sulfonic acid co-treated with Cellulose] results in increased expression of RPS20 mRNA (PMID 36331819)
- [perfluorooctane sulfonic acid co-treated with Cellulose] results in increased expression of RPS23 mRNA (PMID 36331819)
- [perfluorooctane sulfonic acid co-treated with Cellulose] results in increased expression of RPS24 mRNA (PMID 36331819)
- [perfluorooctane sulfonic acid co-treated with Cellulose] results in increased expression of RPS25 mRNA (PMID 36331819)
- [perfluorooctane sulfonic acid co-treated with Cellulose] results in increased expression of RPS26 mRNA (PMID 36331819)
- [perfluorooctane sulfonic acid co-treated with Cellulose] results in increased expression of RPS26-PS1 mRNA (PMID 36331819)
- [perfluorooctane sulfonic acid co-treated with Cellulose] results in increased expression of RPS27A mRNA (PMID 36331819)
- [perfluorooctane sulfonic acid co-treated with Cellulose] results in increased expression of RPS27L mRNA (PMID 36331819)
- [perfluorooctane sulfonic acid co-treated with Cellulose] results in increased expression of RPS4X mRNA (PMID 36331819)
- [perfluorooctane sulfonic acid co-treated with Cellulose] results in increased expression of RPS5 mRNA (PMID 36331819)
- [perfluorooctane sulfonic acid co-treated with Cellulose] results in increased expression of RPS6KA1 mRNA (PMID 36331819)
- [perfluorooctane sulfonic acid co-treated with Cellulose] results in increased expression of RPS6KA6 mRNA (PMID 36331819)
- [perfluorooctane sulfonic acid co-treated with Cellulose] results in increased expression of RPS7 mRNA (PMID 36331819)
- [perfluorooctane sulfonic acid co-treated with Cellulose] results in increased expression of RPS8 mRNA (PMID 36331819)
- [perfluorooctane sulfonic acid co-treated with Cellulose] results in increased expression of RPS9 mRNA (PMID 36331819)
- [perfluorooctane sulfonic acid co-treated with Cellulose] results in increased expression of RPSA mRNA (PMID 36331819)
- [perfluorooctane sulfonic acid co-treated with Cellulose] results in increased expression of RRAS mRNA (PMID 36331819)
- [perfluorooctane sulfonic acid co-treated with Cellulose] results in decreased expression of RRBP1 mRNA (PMID 36331819)
- [perfluorooctane sulfonic acid co-treated with Cellulose] results in decreased expression of RREB1 mRNA (PMID 36331819)
- [perfluorooctane sulfonic acid co-treated with Cellulose] results in increased expression of RRM2B mRNA (PMID 36331819)
- [perfluorooctane sulfonic acid co-treated with Cellulose] results in decreased expression of RSAD2 mRNA (PMID 36331819)
- [perfluorooctane sulfonic acid co-treated with Cellulose] results in increased expression of RSL1D1 mRNA (PMID 36331819)
- [perfluorooctane sulfonic acid co-treated with Cellulose] results in increased expression of RSPH3B mRNA (PMID 36331819)
- [perfluorooctane sulfonic acid co-treated with Cellulose] results in increased expression of RSPH4A mRNA (PMID 36331819)
- [perfluorooctane sulfonic acid co-treated with Cellulose] results in decreased expression of RSPH9 mRNA (PMID 36331819)
- [perfluorooctane sulfonic acid co-treated with Cellulose] results in decreased expression of RSRP1 mRNA (PMID 36331819)
- [perfluorooctane sulfonic acid co-treated with Cellulose] results in decreased expression of RTF2 mRNA (PMID 36331819)
- [perfluorooctane sulfonic acid co-treated with Cellulose] results in increased expression of RTN3 mRNA (PMID 36331819)
- [perfluorooctane sulfonic acid co-treated with Cellulose] results in increased expression of RTN4 mRNA (PMID 36331819)
- [perfluorooctane sulfonic acid co-treated with Cellulose] results in decreased expression of RTN4RL1 mRNA (PMID 36331819)
- [perfluorooctane sulfonic acid co-treated with Cellulose] results in decreased expression of RTP3 mRNA (PMID 36331819)
- [perfluorooctane sulfonic acid co-treated with Cellulose] results in decreased expression of RTP4 mRNA (PMID 36331819)
- [perfluorooctane sulfonic acid co-treated with Cellulose] results in decreased expression of RUFY3 mRNA (PMID 36331819)
- [perfluorooctane sulfonic acid co-treated with Cellulose] results in increased expression of RUFY4 mRNA (PMID 36331819)
- [perfluorooctane sulfonic acid co-treated with Cellulose] results in increased expression of RUNDC3B mRNA (PMID 36331819)
- [perfluorooctane sulfonic acid co-treated with Cellulose] results in increased expression of RUNX1 mRNA (PMID 36331819)
- [perfluorooctane sulfonic acid co-treated with Cellulose] results in decreased expression of RUSC2 mRNA (PMID 36331819)
- [perfluorooctane sulfonic acid co-treated with Cellulose] results in increased expression of RUVBL1 mRNA (PMID 36331819)
- [perfluorooctane sulfonic acid co-treated with Cellulose] results in increased expression of RUVBL2 mRNA (PMID 36331819)
- [perfluorooctane sulfonic acid co-treated with Cellulose] results in increased expression of RWDD1 mRNA (PMID 36331819)
- [perfluorooctane sulfonic acid co-treated with Cellulose] results in decreased expression of RXRA mRNA (PMID 36331819)
- [perfluorooctane sulfonic acid co-treated with Cellulose] results in increased expression of RXRG mRNA (PMID 36331819)
- [perfluorooctane sulfonic acid co-treated with Cellulose] results in increased expression of S100A10 mRNA (PMID 36331819)
- [perfluorooctane sulfonic acid co-treated with Cellulose] results in increased expression of S100A11 mRNA (PMID 36331819)
- [perfluorooctane sulfonic acid co-treated with Cellulose] results in increased expression of S100A6 mRNA (PMID 36331819)
- [perfluorooctane sulfonic acid co-treated with Cellulose] results in increased expression of S100A8 mRNA (PMID 36331819)
- [perfluorooctane sulfonic acid co-treated with Cellulose] results in decreased expression of S100PBP mRNA (PMID 36331819)
- [perfluorooctane sulfonic acid co-treated with Cellulose] results in decreased expression of S1PR1 mRNA (PMID 36331819)
- [perfluorooctane sulfonic acid co-treated with Cellulose] results in decreased expression of S1PR3 mRNA (PMID 36331819)
- [perfluorooctane sulfonic acid co-treated with Cellulose] results in increased expression of S1PR4 mRNA (PMID 36331819)
- [perfluorooctane sulfonic acid co-treated with Cellulose] results in decreased expression of S1PR5 mRNA (PMID 36331819)
- [perfluorooctane sulfonic acid co-treated with Cellulose] results in decreased expression of SAA1 mRNA (PMID 36331819)
- [perfluorooctane sulfonic acid co-treated with Cellulose] results in decreased expression of SAA2 mRNA (PMID 36331819)
- [perfluorooctane sulfonic acid co-treated with Cellulose] results in decreased expression of SACM1L mRNA (PMID 36331819)
- [perfluorooctane sulfonic acid co-treated with Cellulose] results in decreased expression of SALL1 mRNA (PMID 36331819)
- [perfluorooctane sulfonic acid co-treated with Cellulose] results in increased expression of SAMD1 mRNA (PMID 36331819)
- [perfluorooctane sulfonic acid co-treated with Cellulose] results in increased expression of SAMD4 mRNA (PMID 36331819)
- [perfluorooctane sulfonic acid co-treated with Cellulose] results in increased expression of SAMD8 mRNA (PMID 36331819)
- [perfluorooctane sulfonic acid co-treated with Cellulose] results in increased expression of SAMM50 mRNA (PMID 36331819)
- [perfluorooctane sulfonic acid co-treated with Cellulose] results in decreased expression of SAR1A mRNA (PMID 36331819)
- [perfluorooctane sulfonic acid co-treated with Cellulose] results in increased expression of SAR1B mRNA (PMID 36331819)
- [perfluorooctane sulfonic acid co-treated with Cellulose] results in decreased expression of SARDH mRNA (PMID 36331819)
- [perfluorooctane sulfonic acid co-treated with Cellulose] results in increased expression of SARS1 mRNA (PMID 36331819)
- [perfluorooctane sulfonic acid co-treated with Cellulose] results in decreased expression of SART3 mRNA (PMID 36331819)
- [perfluorooctane sulfonic acid co-treated with Cellulose] results in increased expression of SAT1 mRNA (PMID 36331819)
- [perfluorooctane sulfonic acid co-treated with Cellulose] results in decreased expression of SAV1 mRNA (PMID 36331819)
- [perfluorooctane sulfonic acid co-treated with Cellulose] results in increased expression of SBDS mRNA (PMID 36331819)
- [perfluorooctane sulfonic acid co-treated with Cellulose] results in decreased expression of SBNO1 mRNA (PMID 36331819)
- [perfluorooctane sulfonic acid co-treated with Cellulose] results in decreased expression of SBNO2 mRNA (PMID 36331819)
- [perfluorooctane sulfonic acid co-treated with Cellulose] results in decreased expression of SCAMP1 mRNA (PMID 36331819)
- [perfluorooctane sulfonic acid co-treated with Cellulose] results in increased expression of SCAMP5 mRNA (PMID 36331819)
- [perfluorooctane sulfonic acid co-treated with Cellulose] results in increased expression of SCAND1 mRNA (PMID 36331819)
- [perfluorooctane sulfonic acid co-treated with Cellulose] results in decreased expression of SCAP mRNA (PMID 36331819)
- [perfluorooctane sulfonic acid co-treated with Cellulose] results in decreased expression of SCARA5 mRNA (PMID 36331819)
- [perfluorooctane sulfonic acid co-treated with Cellulose] results in decreased expression of SCARB1 mRNA (PMID 36331819)
- [perfluorooctane sulfonic acid co-treated with Cellulose] results in decreased expression of SCARB2 mRNA (PMID 36331819)
- [perfluorooctane sulfonic acid co-treated with Cellulose] results in increased expression of SCD2 mRNA (PMID 36331819)
- [perfluorooctane sulfonic acid co-treated with Cellulose] results in increased expression of SCN8A mRNA (PMID 36331819)
- [perfluorooctane sulfonic acid co-treated with Cellulose] results in decreased expression of SCNN1A mRNA (PMID 36331819)
- [perfluorooctane sulfonic acid co-treated with Cellulose] results in increased expression of SCO1 mRNA (PMID 36331819)
- [perfluorooctane sulfonic acid co-treated with Cellulose] results in decreased expression of SCP2 mRNA (PMID 36331819)
- [perfluorooctane sulfonic acid co-treated with Cellulose] results in decreased expression of SCP2-PS2 mRNA (PMID 36331819)
- [perfluorooctane sulfonic acid co-treated with Cellulose] results in decreased expression of SCRN3 mRNA (PMID 36331819)
- [perfluorooctane sulfonic acid co-treated with Cellulose] results in increased expression of SCT mRNA (PMID 36331819)
- [perfluorooctane sulfonic acid co-treated with Cellulose] results in increased expression of SCUBE1 mRNA (PMID 36331819)
- [perfluorooctane sulfonic acid co-treated with Cellulose] results in decreased expression of SCYL3 mRNA (PMID 36331819)
- [perfluorooctane sulfonic acid co-treated with Cellulose] results in decreased expression of SDC2 mRNA (PMID 36331819)
- [perfluorooctane sulfonic acid co-treated with Cellulose] results in decreased expression of SDC4 mRNA (PMID 36331819)
- [perfluorooctane sulfonic acid co-treated with Cellulose] results in increased expression of SDCBP2 mRNA (PMID 36331819)
- [perfluorooctane sulfonic acid co-treated with Cellulose] results in decreased expression of SDF2L1 mRNA (PMID 36331819)
- [perfluorooctane sulfonic acid co-treated with Cellulose] results in increased expression of SDHAF1 mRNA (PMID 36331819)
- [perfluorooctane sulfonic acid co-treated with Cellulose] results in increased expression of SDHC mRNA (PMID 36331819)
- [perfluorooctane sulfonic acid co-treated with Cellulose] results in decreased expression of SDHD mRNA (PMID 36331819)
- [perfluorooctane sulfonic acid co-treated with Cellulose] results in decreased expression of SDR9C7 mRNA (PMID 36331819)
- [perfluorooctane sulfonic acid co-treated with Cellulose] results in increased expression of SDS mRNA (PMID 36331819)
- [perfluorooctane sulfonic acid co-treated with Cellulose] results in decreased expression of SDSL mRNA (PMID 36331819)
- [perfluorooctane sulfonic acid co-treated with Cellulose] results in decreased expression of SEC14L4 mRNA (PMID 36331819)
- [perfluorooctane sulfonic acid co-treated with Cellulose] results in decreased expression of SEC16A mRNA (PMID 36331819)
- [perfluorooctane sulfonic acid co-treated with Cellulose] results in increased expression of SEC22B mRNA (PMID 36331819)
- [perfluorooctane sulfonic acid co-treated with Cellulose] results in decreased expression of SEC22C mRNA (PMID 36331819)
- [perfluorooctane sulfonic acid co-treated with Cellulose] results in decreased expression of SEC23A mRNA (PMID 36331819)
- [perfluorooctane sulfonic acid co-treated with Cellulose] results in decreased expression of SEC24C mRNA (PMID 36331819)
- [perfluorooctane sulfonic acid co-treated with Cellulose] results in increased expression of SEC61B mRNA (PMID 36331819)
- [perfluorooctane sulfonic acid co-treated with Cellulose] results in decreased expression of SEC63 mRNA (PMID 36331819)
- [perfluorooctane sulfonic acid co-treated with Cellulose] results in decreased expression of SECISBP2 mRNA (PMID 36331819)
- [perfluorooctane sulfonic acid co-treated with Cellulose] results in decreased expression of SEL1L mRNA (PMID 36331819)
- [perfluorooctane sulfonic acid co-treated with Cellulose] results in decreased expression of SEL1L3 mRNA (PMID 36331819)
- [perfluorooctane sulfonic acid co-treated with Cellulose] results in increased expression of SELENBP1 mRNA (PMID 36331819)
- [perfluorooctane sulfonic acid co-treated with Cellulose] results in decreased expression of SELENBP2 mRNA (PMID 36331819)
- [perfluorooctane sulfonic acid co-treated with Cellulose] results in decreased expression of SELENOI mRNA (PMID 36331819)
- [perfluorooctane sulfonic acid co-treated with Cellulose] results in decreased expression of SENP2 mRNA (PMID 36331819)
- [perfluorooctane sulfonic acid co-treated with Cellulose] results in decreased expression of SEPSECS mRNA (PMID 36331819)
- [perfluorooctane sulfonic acid co-treated with Cellulose] results in increased expression of SERINC2 mRNA (PMID 36331819)
- [perfluorooctane sulfonic acid co-treated with Cellulose] results in decreased expression of SERINC3 mRNA (PMID 36331819)
- [perfluorooctane sulfonic acid co-treated with Cellulose] results in decreased expression of SERPINA10 mRNA (PMID 36331819)
- [perfluorooctane sulfonic acid co-treated with Cellulose] results in decreased expression of SERPINA11 mRNA (PMID 36331819)
- [perfluorooctane sulfonic acid co-treated with Cellulose] results in decreased expression of SERPINA12 mRNA (PMID 36331819)
- [perfluorooctane sulfonic acid co-treated with Cellulose] results in decreased expression of SERPINA1A mRNA (PMID 36331819)
- [perfluorooctane sulfonic acid co-treated with Cellulose] results in decreased expression of SERPINA1C mRNA (PMID 36331819)
- [perfluorooctane sulfonic acid co-treated with Cellulose] results in decreased expression of SERPINA1D mRNA (PMID 36331819)
- [perfluorooctane sulfonic acid co-treated with Cellulose] results in decreased expression of SERPINA1E mRNA (PMID 36331819)
- [perfluorooctane sulfonic acid co-treated with Cellulose] results in decreased expression of SERPINA3K mRNA (PMID 36331819)
- [perfluorooctane sulfonic acid co-treated with Cellulose] results in decreased expression of SERPINA3M mRNA (PMID 36331819)
- [perfluorooctane sulfonic acid co-treated with Cellulose] results in decreased expression of SERPINA3N mRNA (PMID 36331819)
- [perfluorooctane sulfonic acid co-treated with Cellulose] results in decreased expression of SERPINA4-PS1 mRNA (PMID 36331819)
- [perfluorooctane sulfonic acid co-treated with Cellulose] results in decreased expression of SERPINA5 mRNA (PMID 36331819)
- [perfluorooctane sulfonic acid co-treated with Cellulose] results in increased expression of SERPINA6 mRNA (PMID 36331819)
- [perfluorooctane sulfonic acid co-treated with Cellulose] results in decreased expression of SERPINA9 mRNA (PMID 36331819)
- [perfluorooctane sulfonic acid co-treated with Cellulose] results in increased expression of SERPINB1A mRNA (PMID 36331819)
- [perfluorooctane sulfonic acid co-treated with Cellulose] results in increased expression of SERPINB1C mRNA (PMID 36331819)
- [perfluorooctane sulfonic acid co-treated with Cellulose] results in increased expression of SERPINB6A mRNA (PMID 36331819)
- [perfluorooctane sulfonic acid co-treated with Cellulose] results in increased expression of SERPINB6B mRNA (PMID 36331819)
- [perfluorooctane sulfonic acid co-treated with Cellulose] results in decreased expression of SERPINE2 mRNA (PMID 36331819)
- [perfluorooctane sulfonic acid co-treated with Cellulose] results in decreased expression of SERPINF2 mRNA (PMID 36331819)
- [perfluorooctane sulfonic acid co-treated with Cellulose] results in decreased expression of SERPING1 mRNA (PMID 36331819)
- [perfluorooctane sulfonic acid co-treated with Cellulose] results in decreased expression of SERTAD2 mRNA (PMID 36331819)
- [perfluorooctane sulfonic acid co-treated with Cellulose] results in decreased expression of SERTAD3 mRNA (PMID 36331819)
- [perfluorooctane sulfonic acid co-treated with Cellulose] results in increased expression of SESN2 mRNA (PMID 36331819)
- [perfluorooctane sulfonic acid co-treated with Cellulose] results in decreased expression of SESN3 mRNA (PMID 36331819)
- [perfluorooctane sulfonic acid co-treated with Cellulose] results in increased expression of SESTD1 mRNA (PMID 36331819)
- [perfluorooctane sulfonic acid co-treated with Cellulose] results in decreased expression of SETD1B mRNA (PMID 36331819)
- [perfluorooctane sulfonic acid co-treated with Cellulose] results in increased expression of SETD4 mRNA (PMID 36331819)
- [perfluorooctane sulfonic acid co-treated with Cellulose] results in increased expression of SETD6 mRNA (PMID 36331819)
- [perfluorooctane sulfonic acid co-treated with Cellulose] results in increased expression of SEZ6L2 mRNA (PMID 36331819)
- [perfluorooctane sulfonic acid co-treated with Cellulose] results in increased expression of SF3A2 mRNA (PMID 36331819)
- [perfluorooctane sulfonic acid co-treated with Cellulose] results in decreased expression of SFMBT1 mRNA (PMID 36331819)
- [perfluorooctane sulfonic acid co-treated with Cellulose] results in increased expression of SFXN1 mRNA (PMID 36331819)
- [perfluorooctane sulfonic acid co-treated with Cellulose] results in increased expression of SGCB mRNA (PMID 36331819)
- [perfluorooctane sulfonic acid co-treated with Cellulose] results in increased expression of SGK1 mRNA (PMID 36331819)
- [perfluorooctane sulfonic acid co-treated with Cellulose] results in decreased expression of SGMS2 mRNA (PMID 36331819)
- [perfluorooctane sulfonic acid co-treated with Cellulose] results in increased expression of SGPL1 mRNA (PMID 36331819)
- [perfluorooctane sulfonic acid co-treated with Cellulose] results in decreased expression of SGPP1 mRNA (PMID 36331819)
- [perfluorooctane sulfonic acid co-treated with Cellulose] results in decreased expression of SGSM1 mRNA (PMID 36331819)
- [perfluorooctane sulfonic acid co-treated with Cellulose] results in decreased expression of SGTB mRNA (PMID 36331819)
- [perfluorooctane sulfonic acid co-treated with Cellulose] results in decreased expression of SH2B1 mRNA (PMID 36331819)
- [perfluorooctane sulfonic acid co-treated with Cellulose] results in increased expression of SH2B3 mRNA (PMID 36331819)
- [perfluorooctane sulfonic acid co-treated with Cellulose] results in increased expression of SH2D3C mRNA (PMID 36331819)
- [perfluorooctane sulfonic acid co-treated with Cellulose] results in increased expression of SH2D4A mRNA (PMID 36331819)
- [perfluorooctane sulfonic acid co-treated with Cellulose] results in increased expression of SH3BGRL2 mRNA (PMID 36331819)
- [perfluorooctane sulfonic acid co-treated with Cellulose] results in increased expression of SH3BP2 mRNA (PMID 36331819)
- [perfluorooctane sulfonic acid co-treated with Cellulose] results in decreased expression of SH3PXD2A mRNA (PMID 36331819)
- [perfluorooctane sulfonic acid co-treated with Cellulose] results in increased expression of SH3PXD2B mRNA (PMID 36331819)
- [perfluorooctane sulfonic acid co-treated with Cellulose] results in decreased expression of SHB mRNA (PMID 36331819)
- [perfluorooctane sulfonic acid co-treated with Cellulose] results in increased expression of SHC2 mRNA (PMID 36331819)
- [perfluorooctane sulfonic acid co-treated with Cellulose] results in decreased expression of SHLD2 mRNA (PMID 36331819)
